Folate Transporter/Exchane in Faecalibacterium prausnitzii
Subsystem of OptFlux repository model iFap484, a genome-scale metabolic model of Faecalibacterium prausnitzii. It holds 1 reaction.

Boundary reactions, boundary, both ways: Folate_C19H19N7O6.